Curated chemical-gene interactions, Comparative Toxicogenomics Database
Organism: Homo sapiens

The compound results in increased expression of mRNA:
- ABCB1, CYP2B6, CYP3A4, NR1I2 (PMID 30071242)

Interactions in context:
- NR1I2 protein affects the reaction [the compound results in increased expression of CYP3A4 mRNA] (PMID 30071242)
- the compound inhibits the reaction [Rifampin results in increased expression of NR1I2 mRNA] (PMID 30071242)

Compound: caraway oil (MeSH C104525)
